Left side:
- L-2-aminoadipate [L-2-aminoadipate(1−)] (inside): CHEBI:58672; formula C6H10NO4, charge -1; SMILES [NH3+][C@@H](CCCC(=O)[O-])C(=O)[O-]
- L-glutamate [L-glutamate(1−)] (outside): CHEBI:29985; formula C5H8NO4, charge -1; SMILES [NH3+][C@@H](CCC(=O)[O-])C(=O)[O-]
- H(+) [hydron] (outside): CHEBI:15378; formula H, charge 1; SMILES [H+]
Right side:
- L-2-aminoadipate [L-2-aminoadipate(1−)] (outside): CHEBI:58672; formula C6H10NO4, charge -1; SMILES [NH3+][C@@H](CCCC(=O)[O-])C(=O)[O-]
- L-glutamate [L-glutamate(1−)] (inside): CHEBI:29985; formula C5H8NO4, charge -1; SMILES [NH3+][C@@H](CCC(=O)[O-])C(=O)[O-]
- H(+) [hydron] (inside): CHEBI:15378; formula H, charge 1; SMILES [H+]
Reaction SMILES (left to right): [NH3+][C@@H](CCCC(=O)[O-])C(=O)[O-].[NH3+][C@@H](CCC(=O)[O-])C(=O)[O-].[H+]>>[NH3+][C@@H](CCCC(=O)[O-])C(=O)[O-].[NH3+][C@@H](CCC(=O)[O-])C(=O)[O-].[H+]
Status: approved, transport across a membrane, chemically balanced.

Enzymes curated in Swiss-Prot (1 proteins, 1 organisms):
- Drosophila melanogaster (Fruit fly): Aralar, Electrogenic aspartate/glutamate antiporter Aralar, mitochondrial (Q9VA73; experimental; PMID:33497735)

Literature: PMID:33497735

These participants make up RHEA:82047: L-2-aminoadipate(in) + L-glutamate(out) + H(+)(out) = L-2-aminoadipate(out) + L-glutamate(in) + H(+)(in)
